# CG34353
Organism: Drosophila melanogaster

Ligands in cell-cell communication lists:
1. CG34353: listed by FlyPhoneDB2; other; high rank; annotation